Scheme of the experiment model
Chronic Fluoxetine Treatment Upregulates the Activity of the ERK1/2-NF-κB Signaling Pathway in the Hippocampus and Prefrontal Cortex of Rats Exposed to Forced-Swimming Stress. Jingqiu Cui, et al. Med Princ Pract. 2016 Nov;25(6):539-547. PMC5588511, F1

Scheme of the experiment model. C = Control; M = depressed; SPT = saccharin preference test.
